A drug

Properties:
- Formula: C18H20O2
- Exact mass: 268.1463
- Mol weight: 268.35

Efficacy:
- Replenisher (estrogen), Estrogen receptor agonist

Targets:
- NR3A (ESR)

Pathways of the targets:
- Estrogen signaling pathway (hsa04915)

Class:
- Hormonal agent
- DG01986  Estrogen
- DG01584  Estrogen receptor agonist

Name of this drug: Equilin (USP)
KEGG drug D04041

Classification:
- Drug groups > Hormonal agent > DG01986  Estrogen
- Drug groups > Hormonal agent > DG01584  Estrogen receptor agonist
- Target-based classification of drugs > Nuclear receptors > Estrogen like receptors > Estrogen receptor > NR3A (ESR)

Comment:
- Same as: C14392

Cross-references:
- CAS: 474-86-2
- PubChem: 47206005
- ChEBI: 42309
- PDB-CCD: EQI[PDBj]
- LigandBox: D04041
- NIKKAJI: J5.967F
